Pathway: IMP biosynthesis via de novo pathway
Organism: Cytophaga hutchinsonii (strain ATCC 33406 / DSM 1761 / CIP 103989 / NBRC 15051 / NCIMB 9469 / D465)

Class: Purine metabolism

Sub-pathway: 5-amino-1-(5-phospho-D-ribosyl)imidazole-4-carboxamide from 5-amino-1-(5-phospho-D-ribosyl)imidazole-4-carboxylate
Step 1 of 2: Phosphoribosylaminoimidazole-succinocarboxamide synthase, gene purC (CHU_1912), UniProt Q11TT6, EC 6.3.2.6
  5-amino-1-(5-phospho-D-ribosyl)imidazole-4-carboxylate + L-aspartate + ATP = (2S)-2-[5-amino-1-(5-phospho-beta-D-ribosyl)imidazole-4-carboxamido]succinate + ADP + phosphate + 2 H(+) [RHEA:22628]
  Evidence for the pathway: by sequence model
